Thermodynamics of the reactions of ethanolamine-phosphate cytidylyltransferase (EC 2.7.7.14), NIST TECRDB

CTP(aq) + O-phosphorylethanolamine(aq) = pyrophosphate(aq) + CDPethanolamine(aq)
  Sundler R.; J. Biol. Chem.; 250 8585 (1975). Method: radioactivity. Buffer: Tris (0.020 mol dm-3) + HCl.
  - K' 0.46, T 310.15 K, pH 7.8, rating C